WP1531 (SBML model, repository egonw/lipidmaps-wp-curation)
Converted automatically from a diagram. The converter did not recognize some arrows, so a reaction below may stand for an inhibition or another kind of link.

Publication: PMID 18689389

Photochemical synthesis of vitamin D3 (cholecalciferol, D3) occurs cutaneously where pro-vitamin D3 (7-dehydrocholesterol) is converted to pre-vitamin D3 (pre-D3) in response to ultraviolet B (sunlight) exposure. DHCR7 encodes the enzyme 7-dehydrocholesterol (7-DHC) reductase, which converts 7-DHC to cholesterol, thereby removing the substrate from the synthetic pathway of vitamin D3, a precursor of 25-hydroxyvitamin D3.The finding that common variants at DHCR7 are strongly associated with circulating 25-hydroxyvitamin D concentrations suggests that this enzyme could have a larger role in regulation of vitamin D status than has previously been recognised. Vitamin D3, obtained from the isomerization of pre-vitamin D3 in the epidermal basal layers or intestinal absorption of natural and fortified foods and supplements, binds to vitamin D-binding protein (DBP) in the bloodstream, and is transported to the liver. D3 is hydroxylated by liver 25-hydroxylases (25-OHase). The resultant 25-hydroxycholecalciferol (25(OH)D3) is 1-hydroxylated in the kidney by 25-hydroxyvitamin D3-1 -hydroxylase (1-OHase). This yields the active secosteroid 1 ,25(OH)2D3 (calcitriol), which has different effects on various target tissues. The synthesis of 1,25(OH)2D3 from 25(OH)D3 is stimulated by parathyroid hormone (PTH) and suppressed by Ca2+, Pi and 1,25(OH)2D3 itself. The rate-limiting step in catabolism is the degradation of 25(OH)D3 and 1,25(OH)2D3 to 24,25(OH)D3 and 1,24,25(OH)2D3, respectively,which occurs through 24-hydroxylation by 25-hydroxyvitamin D 24-hydroxylase (24-OHase), encoded by the CYP24A1 gene. 24,25(OH)D3 and 1,24,25(OH)2D3 are consequently excreted. Vitamin D activity is mediated through binding of 1,25(OH)2D3 to the vitamin D receptor (VDR), which can regulate transcription of other genes involved in cell regulation, growth, and immunity. VDR modulates the expression of genes by forming a heterodimer complex with retinoid-X-receptors (RXR).
Proteins on this pathway have targeted assays available via the [https://assays.cancer.gov/available_assays?wp_id=WP1531 CPTAC Assay Portal]. Metabolic Process
[INHIBITION:f41a2] Invalid interaction type. [STIMULATION:id402e7170] Invalid interaction type. [MODIFICATION:id879db83f] Invalid interaction type. [STIMULATION:idba7e735a] Invalid interaction type. [STIMULATION:id646fbe27] Invalid interaction type. [BINDING:ac27b] Invalid interaction type as an input to reaction. [Label:cbc34] Label cannot be part of reaction. Tranforming to Unknown [Label:f2831] Label cannot be part of reaction. Tranforming to Unknown [VDR targets:c7c40] Shape can not be part of reaction. Tranforming to Unknown [HeterodimerAssociationReaction:id3edf95c8] Reaction should contain at least 2 reactants. GraphId: id3edf95c8 [PositiveInfluenceReaction:id879db83f] Reaction should contain only one reactant and one product.

Compartments: Hepatocyte (size 1); Kidney (size 1);    Skin (size 1); default (size 1)

Species
- Cholesterol [   Skin]: symbol species_0; initial 0; HMDB HMDB0000067
- UV B radiation from sunlight [   Skin]: symbol species_1; initial 0
- ee55c [Hepatocyte]: symbol species_2; initial 0
- Previtamin D3 [default]: symbol species_3; initial 0; CHEBI:8403
- a9fb3 [default]: symbol species_4; initial 0
- Vitamin D from Diet [default]: symbol species_5; initial 0
- Calcitriol [default]: symbol species_6; initial 0; HMDB HMDB0001903
- CYP27A1 [default]: symbol species_7; initial 0; GeneID 1593
- Spontaneous isomerisation [default]: symbol species_8; initial 0
- RXRA [default]: symbol species_9; initial 0; GeneID 6256
- Cholecalciferol [default]: symbol species_10; initial 0; HMDB HMDB0000876
- CYP2R1  [default]: symbol species_11; initial 0; GeneID 120227
- CYP27B1 [default]: symbol species_12; initial 0; GeneID 1594
- Ca [default]: symbol species_13; initial 0; HMDB HMDB0000464
- Pi [default]: symbol species_14; initial 0; HMDB HMDB0001429
- alpha-globulin [default]: symbol species_15; initial 0
- DHCR7 [   Skin]: symbol species_16; initial 0; GeneID 1717
- 7-Dehydro-
cholesterol [   Skin]: symbol species_17; initial 0; HMDB HMDB0000032
- bf5aa [default]: symbol species_18; initial 0
- Vitamin D binding protein [default]: symbol species_19; initial 0; UniProt P02774 GC
- VDR [default]: symbol species_20; initial 0; GeneID 7421
- Calcidiol [Hepatocyte]: symbol species_21; initial 0; HMDB HMDB0003550
- Vitamin D binding protein [default]: symbol species_22; initial 0; GeneID 2638
- RXRB [default]: symbol species_23; initial 0; GeneID 6257
- Parathyroid hormone [default]: symbol species_24; initial 0; GeneID 5741
- Calcidiol [Kidney]: symbol species_25; initial 0; HMDB HMDB0003550
- CYP24A1 [default]: symbol species_26; initial 0; GeneID 1591
- VDR targets [default]: symbol species_27; initial 0
- Inactive
24,25-OH-
vitamin D [default]: symbol species_28; initial 0; HMDB HMDB0000430

Reactions
1. id402e7170 (catalysis): Parathyroid hormone [default] => CYP24A1 [default]
2. id3306118f (biochemical reaction): Calcidiol [Kidney] => Inactive
24,25-OH-
vitamin D [default]
   catalyst: CYP24A1 [default]
3. id879db83f: 7-Dehydro-
cholesterol [   Skin] => Previtamin D3 [default]
   catalyst: UV B radiation from sunlight [   Skin]
4. id44f7d0a6 (biochemical reaction): Previtamin D3 [default] + Spontaneous isomerisation [default] => Cholecalciferol [default]
5. ide926490f (biochemical reaction): Cholecalciferol [default] + Vitamin D from Diet [default] => Calcidiol [Hepatocyte]
   catalyst: ee55c [Hepatocyte]
6. idba7e735a (catalysis): Parathyroid hormone [default] => CYP27B1 [default]
7. id4f4dd7e8 (biochemical reaction): VDR [default] + bf5aa [default] => VDR targets [default]
8. id3edf95c8: Calcitriol [default] => VDR [default]
   modifier: Vitamin D binding protein [default] (species_22)
9. id646fbe27 (catalysis): Calcitriol [default] => CYP24A1 [default]
10. id3a3d310 (biochemical reaction): Calcidiol [Kidney] => Calcitriol [default]
   catalyst: CYP27B1 [default]
11. f41a2 (inhibition): a9fb3 [default] => CYP27B1 [default]
12. idc015bca4 (biochemical reaction): 7-Dehydro-
cholesterol [   Skin] => Cholesterol [   Skin]
   catalyst: DHCR7 [   Skin]
   rhea 23986
13. idb2536244 (biochemical reaction): Calcidiol [Hepatocyte] => Calcidiol [Kidney]
   catalyst: alpha-globulin [default]
   Transport from Hepatocyte to kidney tissue